ubiquinol-cytochrome c reductase subunit 9
KEGG ortholog K00419
Symbol: QCR9, UCRC

[Pathways]
  Oxidative phosphorylation (map00190)
  Metabolic pathways (map01100)
  Cardiac muscle contraction (map04260)
  Thermogenesis (map04714)
  Non-alcoholic fatty liver disease (map04932)
  Alzheimer disease (map05010)
  Parkinson disease (map05012)
  Amyotrophic lateral sclerosis (map05014)
  Huntington disease (map05016)
  Prion disease (map05020)
  Pathways of neurodegeneration - multiple diseases (map05022)
  Chemical carcinogenesis - reactive oxygen species (map05208)
  Diabetic cardiomyopathy (map05415)

[Modules]
  Cytochrome bc1 complex (M00152)

[Genes in model organisms]
  Homo sapiens (human): UQCR10
  Mus musculus (house mouse): Gm6293, Uqcr10
  Drosophila melanogaster (fruit fly): ox
  Caenorhabditis elegans (nematode): C14B9.10
  Saccharomyces cerevisiae (budding yeast): QCR9
  Arabidopsis thaliana (thale cress): AT3G52730
  Rattus norvegicus (rat): Uqcr10-ps1, Uqcr10
  Danio rerio (zebrafish): uqcr10
  Schizosaccharomyces pombe (fission yeast): qcr9
  Oryza sativa japonica (Japanese rice): 4338723

[Cross-references]
  GO: 0008121

[References]
  Schagger H et al. Ubiquinol-cytochrome-c reductase from human and bovine mitochondria. Methods Enzymol 260:82-96 (1995) PMID:8592474
